Organism: not recorded
Cofactors: Magnesium

Reactions catalysed
Glucose 6-phosphate <=> Glucose 1-phosphate

Enzyme or complex: Putative phosphoglucomutase (SGR_6728, UniProt B1VMT2)